Glutamine synthetase cytosolic

Organism: Arabidopsis thaliana

Subunits
Glutamine synthetase cytosolic isozyme 1-1 (GLN1-1, UniProt Q56WN1), EC 6.3.1.2. High-affinity glutamine synthetase. May contribute to the homeostatic control of glutamine synthesis in roots.
Glutamine synthetase cytosolic isozyme 1-2 (GLN1-2, UniProt Q8LCE1), EC 6.3.1.2. Low-affinity glutamine synthetase. May contribute to the homeostatic control of glutamine synthesis in roots.
Glutamine synthetase cytosolic isozyme 1-3 (GLN1-3, UniProt Q9LVI8), EC 6.3.1.2. Low-affinity glutamine synthetase. May contribute to the homeostatic control of glutamine synthesis in roots.
Glutamine synthetase cytosolic isozyme 1-4 (GLN1-4, UniProt Q9FMD9), EC 6.3.1.2. High-affinity glutamine synthetase. May contribute to the homeostatic control of glutamine synthesis in roots.
Glutamine synthetase cytosolic isozyme 1-5 (GLN1-5, UniProt Q8GXW5), EC 6.3.1.2

Reactions catalysed
L-Glutamic acid + Adenosine triphosphate + Ammonium => Hydrogen Ion + Adenosine diphosphate + Phosphate + L-Glutamine